Protein: YTHDF1 (YTH N6-methyladenosine RNA binding protein F1)
Species: Homo sapiens
Database: PhosphoSitePlus regulatory sites
Protein type: RNA-binding
UniProt: Q9BYJ9

Modified sites with a known effect (4):
- S157 O-GlcNAc: SYTYPPSsLGGTVVD | process: translation, inhibited | PMID 37945829
- S196 O-GlcNAc: GLKIGDVsSSAVKTV | process: translation, inhibited | PMID 37945829
- S197 O-GlcNAc: LKIGDVSsSAVKTVG | process: translation, inhibited | PMID 37945829
- S198 O-GlcNAc: KIGDVSSsAVKTVGS | process: translation, inhibited | PMID 37945829
